Reaction: a 2-methyl branched 2,3,4-saturated fatty acid (MNXM114475) + ATP (MNXM3) + CoA (MNXM727276) = diphosphate (MNXM11) + a 2-methyl branched 2,3,4-saturated fatty acyl-CoA (MNXM726989) + AMP (MNXM728294)
Not balanced or not checked.
Compounds:
- a 2-methyl branched 2,3,4-saturated fatty acid (MNXM114475; metacycM:2-Me-Branched-234-Sat-FA), C5H8O2*, charge -1, SMILES [*]CCC(C)C(=O)[O-]
- ATP (MNXM3; chebi:30616), C10H12N5O13P3, charge -4, SMILES NC1=NC=NC2=C1N=CN2[C@@H]1O[C@H](COP(=O)([O-])OP(=O)([O-])OP(=O)([O-])[O-])[C@@H](O)[C@H]1O
- CoA (MNXM727276; chebi:57287), C21H32N7O16P3S, charge -4, SMILES CC(C)(COP(=O)([O-])OP(=O)([O-])OC[C@H]1O[C@@H](N2C=NC3=C2N=CN=C3N)[C@H](O)[C@@H]1OP(=O)([O-])[O-])[C@@H](O)C(=O)NCCC(=O)NCCS
- diphosphate (MNXM11; chebi:33019), HO7P2, charge -3, SMILES [H]OP(=O)([O-])OP(=O)([O-])[O-]
- a 2-methyl branched 2,3,4-saturated fatty acyl-CoA (MNXM726989; metacycM:2-Me-Branched-234-Sat-Fatty-Acyl-CoA), C26H39N7O17P3S*, charge -4, SMILES [*]CCC(C)C(=O)SCCNC(=O)CCNC(=O)[C@H](O)C(C)(C)COP(=O)([O-])OP(=O)([O-])OC[C@H]1O[C@@H](N2C=NC3=C2N=CN=C3N)[C@H](O)[C@@H]1OP(=O)([O-])[O-]
- AMP (MNXM728294; chebi:456215), C10H12N5O7P, charge -2, SMILES NC1=NC=NC2=C1N=CN2[C@@H]1O[C@H](COP(=O)([O-])[O-])[C@@H](O)[C@H]1O

The same reaction in each source database:
- MetaCyc: a 2-methyl branched 2,3,4-saturated fatty acid + coenzyme A + ATP => a 2-methyl branched 2,3,4-saturated fatty acyl-CoA + diphosphate + AMP
- ModelSEED: ATP + CoA + 2-Me-Branched-234-Sat-FA = PPi + AMP + H+ + Multi-methyl-branched acyl-CoA

Names: long-chain-fatty-acid--CoA ligase
EC numbers: 6.2.1.3 (long-chain-fatty-acid--CoA ligase)
Source identifiers: MetaCyc RXN66-483, ModelSEED rxn41264
MetaNetX MNXR123752
